Dysregulation of astrocyte signaling in the SCDH drives neuropathic pain
GLIAL CELLS IN NEUROPATHIC PAIN. Temugin Berta, et al. Physiol Rev. 2026 Oct 01;106(4). PMC13276489, F12

Dysregulation of astrocyte signaling in the SCDH drives neuropathic pain. Nerve injury induces robust activation of astrocytes, resulting in astrogliosis characterized by morphological changes, including reduced complexity of astrocytic processes and thickening of the main processes, as well as upregulation of GFAP. This reactivity is associated with loss of protective astrocyte functions, as indicated by down-regulation of GLT-1, Kir4.1, and GPR37L1, leading to increased excitability of neurons and enhanced excitatory synaptic transmission. Astrogliosis is also accompanied by phosphorylation of ERK and JNK (P-ERK, P-JNK). The collective activation of these signaling pathways triggers the release of astroglial mediators that modulate excitatory and inhibitory synaptic transmission, increase neuronal excitability, and drive central sensitization, thereby promoting the transition from acute to chronic pain (403). In neuropathic pain conditions, astrocytes exhibit increased Cx43 expression and undergo a functional switch from gap-junction communication to Cx43 hemichannel-mediated paracrine signaling, leading to elevated release of proinflammatory chemokines (CXCL1 and CCL2), glutamate, and ATP. Spinal microglia express several ATP receptors, including P2X4R, P2X7R, and P2Y12R (100, 118). Activation of these receptors induces the release of proinflammatory cytokines such as TNF and IL-1β, which sensitize dorsal horn neurons. These cytokines also stimulate JNK and ERK phosphorylation in astrocytes, further amplifying the production of proinflammatory mediators. Astrocyte-derived mediators, including CXCL1, CCL2, and IL-1β, promote central sensitization through neuronal CXCR2, CCR2, and IL-1R signaling, which in turn enhances ERK activation in primary afferent central terminals and SCDH neurons (489, 517). Nerve injury–induced release of CXCL13 from SCDH neurons further activates astrocytes via CXCR5 to facilitate neuropathic pain (494). Additionally, activation of cytokine receptors (TNFR and IL-1R) and Toll-like receptor 4 (TLR4) on astrocytes by endogenous ligands and cytokines released from microglia and other astrocytes induces TRAF6 upregulation and downstream ERK and JNK activation, further promoting the release of astroglial mediators (518). Astrocytes may also contribute to neuropathic pain through the release of growth factors, including WNT3A and FGF2 (519, 520). Finally, astrocyte-mediated metabolic dysregulation also contributes to the development and maintenance of neuropathic pain. PTG (protein targeting to glycogen) promotes glycogen accumulation in astrocytes, thereby facilitating neuronal plasticity and pain sensitization. The astrocyte–neuron lactate shuttle plays an active role in sustaining neuropathic pain by providing metabolic support for hyperactive neurons. Lipid signaling through sphingosine-1-phosphate receptor subtype 1 (S1PR1) in astrocytes further contributes to neuropathic pain by amplifying neuroinflammatory responses

Text mining of the figure suggests these Homo sapiens genes: TLR4, GPR37L1, AQP4, CXCL1, CCL2, STAT3, S1PR1, HES5, LCN2
